Acetylcholine-CHRM-GNAQ/11 signaling pathway
KEGG network element N01894, Homo sapiens
Type: 

## Definition
Acetylcholine -> CHRM -> (GNAQ,GNA11) -> PLCB

## Steps
1) Acetylcholine activates CHRM (CHRM1, CHRM3, CHRM5).
2) CHRM activates (GNAQ,GNA11).
3) (GNAQ,GNA11) activates PLCB (PLCB1, PLCB2, PLCB3, PLCB4).

## Genes
* CHRM1; cholinergic receptor muscarinic 1 (GeneID 1128)
* CHRM3; cholinergic receptor muscarinic 3 (GeneID 1131)
* CHRM5; cholinergic receptor muscarinic 5 (GeneID 1133)
* GNAQ; G protein subunit alpha q (GeneID 2776)
* GNA11; G protein subunit alpha 11 (GeneID 2767)
* PLCB1; phospholipase C beta 1 (GeneID 23236)
* PLCB2; phospholipase C beta 2 (GeneID 5330)
* PLCB3; phospholipase C beta 3 (GeneID 5331)
* PLCB4; phospholipase C beta 4 (GeneID 5332)

## Network maps
* Neuroactive ligand signaling (nt06544)

## References
* Nimgampalle M et al. Neurotransmitter systems in the etiology of major neurological disorders: Emerging insights and therapeutic implications.
* Wang Y et al. Cholinergic Signaling, Neural Excitability, and Epilepsy.
* Oleksak P et al. Neuropharmacology of Cevimeline and Muscarinic Drugs-Focus on Cognition and Neurodegeneration.
